Decrease, androgen receptor activation leads to Hypospadias, increased
Key event relationship 2828, AOP-Wiki
Upstream event: Decrease, androgen receptor activation
Downstream event: Hypospadias, increased

Taxa (evidence): human (high), rat (high), mouse (moderate)
Life stages: Foetal (high)
Sex: Male (high)

Part of:
- Androgen receptor (AR) antagonism leading to hypospadias in male (mammalian) offspring (AOP 477)
- Decreased testosterone synthesis leading to hypospadias in male (mammalian) offspring (AOP 570)
- 5α-reductase inhibition leading to hypospadias in male (mammalian) offspring (AOP 571)

Description:
This non-adjacent KER describes a fetal decrease in androgen receptor (AR) activation in the genital tubercle causing hypospadias in male offspring, postnatally. During fetal development, androgens induce differentiation of the bipotential genital tubercle to a penis, including closure of the urethra. Androgens signal through AR and reduced fetal AR activation can therefore disrupt penis differentiation and lead to the genital malformation hypospadias. Reduced AR activation may happen both through reduced ligand availability (testosterone or dihydrotestosterone (DHT)) and by direct antagonism of AR (Amato et al., 2022; Mattiske & Pask, 2021).
The upstream KE ‘decrease, androgen receptor activation’ (KE 1614) refers to the in vivo event of overall reduction in AR activation. In this case, it therefore refers to a reduction in AR activation in the genital tubercle. Currently, decreased AR activation in mammals is only directly measured in vitro and not in vivo. Instead, indirect assessment of this KE may come from assays measuring AR antagonism, 5α-reductase activity (the enzyme converting testosterone to DHT), or decreased androgen levels (Draskau et al., 2024).

Evidence collection:
A systematic approach (fig. 1, 2d041pib2_KEr_2828_Figure_1.png (1377×385)) was used to collect evidence based on the methodology described in (Holmer et al., 2024).
Search strings were synthesized for PubMed and Web of Science Core Collection based on the review question ‘Does decreased androgen receptor activity during fetal development lead to hypospadias in male mammals?’
Search string in PubMed:
("androgen receptor*" OR "testosterone receptor*" OR "receptors, androgen"[MeSH Terms] OR "androgen*" OR "testosterone*" OR "dihydrotestosterone*" OR "androgens"[MeSH Terms] OR "androgen antagonists"[MeSH Terms]) AND ("genital malformation*" OR "hypospadias"[MeSH terms] OR “hypospadia*”).
Search string in Web of Science Core Collection:
TS=(("androgen receptor*" OR "testosterone receptor*" OR "androgen*" OR "testosterone*" OR "dihydrotestosterone*") AND ("hypospadia*" OR "genital malformation*")).
Title & abstract screening:
Retrieved articles were screened in the online tool RAYYAN https://www.rayyan.ai/. After removal of duplicates, the titles and abstracts of the remaining 1,318 articles were screened according to pre-defined exclusion criteria:
- Not English language
- Full text not available
- Not primary literature
- No information about hypospadias in males
- Hypospadias was not coupled to reduced AR activity (measured in vitro, by testosterone levels, mutations, known or suspected anti-androgenic exposure)
During this screening, included papers were split into animal studies and human case studies, respectively.
Full text review, data extraction and reliability evaluation of animal studies:
For animal studies, the full text papers were reviewed using the same exclusion criteria as in the title & abstract screening, and data were extracted from the included papers into an Excel template. In parallel, methodological reliability was assessed using the online tool Science in Risk Assessment and Policy (SciRAP; http://www.scirap.org, see Appendix 1, (56gumbartz_KER_2828__appendix_1.pdf). Based on the SciRAP evaluations, the animal studies were assigned a reliability category using the principles outlined in Table 1. Studies were divided into different datasets, if exposure scenarios led to assignment to different reliability categories. Only studies in reliability categories 1 (reliable without restriction) and 2 (reliable with restriction) were used for the assessment of overall confidence in the data. The animal studies were grouped according to the model substances used. Model substances were selected to include different upstream effects that are known to reduce AR activity: Flutamide, dibutyl phthalate (DBP), vinclozolin, di(2-ethylhexyl) phthalate (DEHP), procymidone, and finasteride.
For each chemical, the overall confidence in the collected data was assessed according to the principles outlined in Table 2.
Table 1 Principles for translation SciRAP evaluations into reliability categories.
Reliability Category | Principles for Categorization
1.Reliable without restriction | SciRAP methodological quality Score > 80 and all key criteriaa are “Fulfilled” and there are no deficiencies in the non-key criteria that might affect study reliability.
2. Reliable with restriction | SciRAP methodological quality Score > 65 and one or several of the key criteria are “Partially Fulfilled” or there are minor deficiencies in the non-key criteria that might affect study reliability.
3. Not reliable | SciRAP methodological quality Score < 65 or one or several of the key criteria are “Not Fulfilled” or there are major deficiencies in the non-key criteria that affect study reliability.
4. Not assignable | Two or more of the key criteria are “Not Determined”
aKey criteria were criteria judged as specifically critical for reliability of the data for this KER and were determined a priori. The key criteria for this data collection are outlined in appendix 1, 56gumbartz_KER_2828__appendix_1.pdf.
Table 2 Principles for evaluation of overall confidence in data for each selected substance.
Level of confidence | Principles for Categorizationa
Strong | Effects were observed in one or more studies judged as reliable without restriction or reliable with restriction; there are no conflicting results from studies judged as reliable with or without restriction. OR Effects were observed in one or more studies judged as reliable without restriction or reliable with restriction but conflicting results, i.e. no or opposite effects were observed in other studies judged as reliable with or without restriction. However, conflicts of results can be explained by differences in study design, for example different exposure periods, doses or animal species or cell models.
Moderate | Effects were observed in one or more studies judged as reliable without restriction or reliable with restriction but conflicting results, i.e., no or opposite effects were observed in other studies judged as reliable with or without restriction. Conflicts of results cannot be explained by differences in study design, for example different exposure periods, doses or animal species or cell models. Effects were observed in at least half of the studies.
Weak | Effects were observed in one or more studies judged as reliable without restriction or reliable with restriction but conflicting results, i.e., no or opposite effects were observed in other studies judged as reliable with or without restriction. Conflicts of results cannot be explained by differences in study design, for example different exposure periods, doses or animal species or cell models. Effects were observed in fewer than half of the studies. OR Effects were only observed in one or more studies judged as not reliable or not assignable.
No effect | No effects were observed in any of the studies reviewed.
a Conflicting results from studies judged as not reliable do not impact categorization.
Full text review and data extraction of human studies
Studies in humans were regarded as supporting evidence, and study quality was not systematically evaluated. All studies were assessed for any major errors in study design or interpretation. The full text papers were reviewed using the same exclusion criteria as in the title & abstract screening, and data were extracted from the included papers into an Excel template. For these studies, the occurrence of hypospadias and the underlying cause were the main data points extracted. The papers were then grouped according to the underlying condition of the reported patients. Four main groups of upstream effects were reported, which were then split into more specific sub-groups:
Effects on AR: This included mutations in AR, extended CAG repeat length in AR, which is associated with reduced AR activity (Chamberlain et al., 1994), and studies in which low AR activity was measured in vitro in genital skin fibroblasts from hypospadias patients.
Effects on 5α-reductase activity: This included mutations in SRD5A2, high testosterone/DHT ratio, and studies in which low 5α-reductase activity was measured in vitro in genital skin fibroblasts from hypospadias patients.
Effects on upstream steroidogenesis: This included mutations in steroidogenesis enzymes (HSD17B3, HSD3B2, or CYP17A1) and patients diagnosed with deficiency in these enzymes based on their hormone and metabolite profile.
Other upstream effects: These were studies, in which low testosterone (basal or hCG-stimulated) was measured in patients, either idiopathic or due to gonadal dysfunction or rare mutations.
The final list of studies was based on an assessment of whether there was a clear description of conditions with decreased AR activity (as described above) and associated hypospadias. Moreover, epidemiologic and case-control studies were included as supporting evidence, and these were included, even if they did not show a causal relationship between reduced AR activity and hypospadias.
Exploration of taxonomic domain of applicability
A separate literature search was performed in “Web of Science, All Databases” to explore the taxonomic domain of applicability of the KER in relation to wildlife species and non-mammalian vertebrates. These studies were not systematically evaluated for reliability but served as supporting evidence for the taxonomic applicability domain of the KERs.
Search string in Web of Science all databases:
hypospadia*and (wildlife OR “animal model” OR domestic OR evolution*).

Biological plausibility:
The biological plausibility for this KER is judged as high. This is largely based on canonical knowledge on normal reproductive development.
The penis originates from a sexually bipotential structure, the genital tubercle, which may differentiate to either a penis or a clitoris, depending on internal cues during fetal development. In males, the fetal testes produce large amounts of testosterone, which can subsequently be converted to the more potent androgen DHT by 5α-reductase in peripheral tissues. Testosterone and DHT both signal through AR in target tissues to initiate masculinization (Amato et al., 2022; Murashima et al., 2015). The critical developmental window for androgen programming of masculinization has been identified in rats as gestational days (GD) 16-20, and is proposed to be gestational weeks 8-14 in humans (Sharpe, 2020; Welsh et al., 2008). As part of the masculinization process orchestrated by androgens, the genital tubercle, which at this point expresses AR in both humans and rodents, differentiates to a penis (Amato & Yao, 2021; Baskin et al., 2020). This includes androgen-mediated elongation of the tubercle, formation of the prepuce, and tubular internalization of urethra, which is closed at the distal tip of the glans penis (Amato et al., 2022). Failure of full closure of the urethra can result in hypospadias, in which the urethra terminates at the ventral side of the penis instead of at the tip (Baskin & Ebbers, 2006; Cohn, 2011).
The dependency of androgens for penile development has been demonstrated in mice with conditional or full knockout of Ar, which results in partly or full sex-reversal of males, including a female-like urethral opening (Willingham et al., 2006; Yucel et al., 2004; Zheng et al., 2015). Similarly, female rats and mice exposed in utero to testosterone present with varying degrees of intersexuality, including, in some cases, a penis (Greene & Ivy, 1937; Zheng et al., 2015).

Empirical evidence:
The empirical evidence for this KER is generally judged as high. This includes evidence from in vivo animal studies and supporting evidence from studies in humans. The upstream KE ‘Decreased AR activation’ refers to an in vivo effect, for which no methods for measurement of this in vivo in mammals currently exist. The effects on the upstream KE were therefore indirectly informed as described in each section.
Animal studies
Effects on the upstream KE were indirectly informed by including animal studies with stressors that are known to reduce AR activity by antagonizing the AR, lowering testosterone production, or inhibiting 5α-reductase. Six stressors, with established anti-androgenic effects, were included (more detailed evaluation of these chemicals can be found in KER-2820 (Holmer et al., 2024)). Table 3 summarizes the empirical evidence and confidence level for each chemical. Details on included evidence is presented in Table 1 in Appendix 2, 9prbqyba2x_Appendix_2_KER_2828.pdf. In summary, all six substances were shown to cause hypospadias in male offspring, and the confidence level for all substances was judged as strong, as conflicting results could be explained (see the section ‘Uncertainties and inconsistencies’). Thus, antagonism or AR, inhibition of 5α-reductase, or reduction in testosterone synthesis, all lead to hypospadias.
Table 3 Summary of empirical evidence for the KER – animal studies. See Table 1 in Appendix 2 ( 9prbqyba2x_Appendix_2_KER_2828.pdf) for details.
Chemical | Upstream effect | Downstream effect | Overall confidence
Flutamide | Androgen receptor antagonist (Simard et al., 1986). | In utero exposure causes hypospadias in rat and mouse | Strong
Dibutyl phthalate (DBP) | Has been shown to reduce fetal intratesticular testosterone and serum testosterone in vivo, but exact mechanism is unknown (Foster, 2006). | In utero exposure causes hypospadias in rat | Strong
Vinclozolin | AR antagonist (Kelce et al., 1994, 1997) | In utero exposure causes hypospadias in rat and mouse | Strong
Di(2-ethylhexyl) phthalate (DEHP) | Has been shown to reduce fetal intratesticular testosterone and serum testosterone in vivo, but exact mechanism is unknown (Parks et al., 2000). | In utero exposure causes hypospadias in rat | Strong
Procymidone | AR antagonist (Ostby et al., 1999). | In utero exposure causes hypospadias in rat | Strong
Finasteride | 5α-reductase inhibitor, causing a reduction in DHT (Rittmaster & Wood, 1994). | In utero exposure causes hypospadias in rat | Strong
Supporting human evidence
Effects on the upstream KE were indirectly informed by including studies in humans with a condition (genetic or other) that would reduce or disrupt either 1) function of AR, 2) conversion of testosterone to DHT by disrupting 5α-reductase activity, or 3) production of androgen hormones. Studies measuring low testosterone levels with no underlying cause were also included (see evidence collection strategy). Table 4 lists the studies, in which these conditions were linked to hypospadias in males.
Table 4 Supporting evidence for the KER – human studies. The table lists the number of human studies reporting hypospadias in association with an upstream defect in AR activity, grouped according to the precise effect, and how it was diagnosed (mutation, in vitro activity, or blood hormone and metabolite profile). SRD5A2: 5α-reductase 2; HSD17B3: 17β-hydroxysteroid dehydrogenase 3; HSD3B2: 3β-hydroxysteroid dehydrogenase 2; CYP17A1: 17α-hydroxylase. See Table 2 in Appendix 2 (9prbqyba2x_Appendix_2_KER_2828.pdf) for all included references.
Effect on upstream KE | Supporting studies
Effects on Androgen receptor
AR mutations | 27 studies
Extended CAG repeat length in AR | 4 studies
Reduced AR activity (e.g. low receptor binding) in in vitro genital skin fibroblasts | 11 studies
Effects on 5α-reductase activity
SRD5A2 mutations | 30 studies
SRD5A2 deficiency, diagnosed by T/DHT-ratio and/or reduced in vitro 5α-reductase activity in genital skin fibroblasts | 8 studies
Effects on upstream steroidogenesis enzymes
HSD17B3 mutations | 6 studies
HSD3B2 mutations | 5 studies
CYP17A1 mutation | 1 study
HSD17B3 deficiency, diagnosed by hormone and metabolite profile | 2 studies
HSD3B2 deficiency, diagnosed by hormone and metabolite profile | 4 studies
CYP17A1 deficiency, diagnosed by hormone and metabolite profile | 5 studies
Other upstream effects on low testosterone
Low testosterone due to gonadal dysgenesis or hypogonadism | 7 studies
Low basal testosterone or low testosterone response to hCG stimulation. Idiopathic or rare mutations. | 7 studies
Six case-control studies were extracted, all of which found a correlation between lower testosterone levels (basal or hCG-stimulated) and hypospadias (Austin et al., 2002; Okuyama et al., 1981; Raboch et al., 1976; Ratan et al., 2012; Svensson et al., 1979; Yadav et al., 2011). In two of these studies, the correlation was age-dependent (Austin et al., 2002; Raboch et al., 1976)
One epidemiologic study was extracted, which investigated the association between phthalate exposure and hypospadias risk. Western Australian women exposed through their occupation to phthalates were more likely to have sons with hypospadias (Nassar et al., 2010). It should be noted that there are reported species differences in the effects of phthalates (including DEHP and DBP) on fetal testosterone production between humans, mice, and rats, and the direct translatability of the in vivo evidence is uncertain (Sharpe, 2020).
Dose concordance
Information about dose concordance is not available because AR activity currently cannot be measured in vivo.
Temporal concordance
Direct information about temporal concordance is not available because AR activity currently cannot be measured in vivo.
Indirect information on temporal concordance can be obtained from empirical evidence. In two studies, in which rats were exposed in utero to 750 mg/kg bw/day DBP, intratesticular testosterone levels were reduced in fetal testes, while hypospadias was identified in adult males. Plasma levels of testosterone were also measured in adults, and testosterone levels in exposed males were not significantly different from control males (van den Driesche et al., 2017, 2020). This has also been shown in a study with 500 mg/kg bw/day DBP (Drake et al., 2009). These studies indicate temporal concordance.
Incidence Concordance
Information about dose concordance is not available because AR activity currently cannot be measured in vivo.

Uncertainties and inconsistencies:
The in vivo studies do not directly inform about the upstream KE, ‘decrease, AR activation’. The direct concordance between the KEs can therefore not be determined from the evidence.
For flutamide, two studies reported 100% hypospadias frequencies at doses of 6.25 and 10 mg/kg bw/day (Goto et al., 2004; McIntyre et al., 2001), while another study found a frequency of 56.9% when giving 20 mg/kg bw/day (Kita et al., 2016). This might be explained by a longer exposure window in the first two studies and uncertainties in assessment of hypospadias.
For DBP, there were discrepancies in whether 250 mg/kg bw/day was LOAEL (Mylchreest et al., 1998, 1999) or NOAEL (Jiang et al., 2007) for DBP. This conflict was explained by differences in exposure windows, supported by the observation that the frequency of hypospadias at 250 mg/kg bw/day was reported as very low (Mylchreest et al., 1998, 1999).
One study with vinclozolin (Ostby J et al., 1999) and one with procymidone (Hass et al., 2012) did not find hypospadias after in utero exposure. In both cases, this was likely due to too low doses tested.
In most of the human studies of steroidogenesis deficiency, serum or plasma levels of testosterone were reduced at baseline and/or upon hCG stimulation (Al-Sinani et al., 2015; Ammini et al., 1997; Cara et al., 1985; Chen, Huang, et al., 2021; Dean et al., 1984; Galli-Tsinopoulou et al., 2018; Imperato-McGinley et al., 1979; Kaufman et al., 1983; Mendonca et al., 1987, 2000; Neocleous et al., 2012; New, 1970; Pang et al., 1983; Perrone et al., 1985; Rabbani et al., 2012; Sherbet et al., 2003), but in a few studies, testosterone levels were normal (Donadille et al., 2018; Kon et al., 2015; Luna et al., 2021). In these cases, the effect of these deficiencies on tissue AR activitation is uncertain.
For AR CAG repeat length, a case-control study did not find an association with hypospadias (Radpour R et al., 2007), but this could be because the hypospadias cases included had other etiologies.
Lastly, as there are currently no universal guidelines for identification and scoring of hypospadias in rodents, there are large variations in methods of assessment, and minor cases of hypospadias may be overlooked in some studies and included in others. This poses an uncertainty in the frequency reports in the scientific evidence.

Known modulating factors:
Modulating Factors | MF details | Effects on the KER | References
AR CAG repeat length | Extended CAG repeat length in AR is associated with reduced AR activity | Higher risk of hypospadias development | (Chamberlain et al., 1994)

Quantitative understanding:
The quantitative understanding of the relationship is low. As there are currently no direct measurement methods of the upstream KE (reduced AR activation) in mammals, quantification of the relationship is difficult to assess.

Response-response relationship:
A model for phthalates has been developed, aiming to predict the frequency of hypospadias in male offspring based on reductions in ex vivo testosterone production, an indirect indication of AR activation. In this model, hypospadias was induced from around a 60% reduction in testosterone levels. The model does not consider hypospadias severity and is only for phthalate chemicals (Earl Gray et al., 2024).

Time scale:
The time-scale of this KER depends on the species but is likely days to weeks.
AR activation happens within minutes, from ligand binding to nuclear translocation and promotor activation (Nightingale et al., 2003; Schaufele et al., 2005), while transcriptional and translational effects are observed minutes to hours later (Kang et al., 2002). AR programming of the genital tubercle occurs during fetal development in the masculinization programming window (Sharpe, 2020). The time-scale for morphological effects in the tissue then depends on the species. In humans, penis development is completed prior to birth and hypospadias can be observed at birth. In rodents, penis development is not fully completed until weeks after birth, but hypospadias can often be observed earlier than this (Table 3).

Feedback loops:
Local disruption of AR activation in the genital tubercle irreversibly disrupts development, so there are no known feedforward/feedback loops.

Taxonomic applicability:
Taxonomic applicability
In mammals, androgens are one of the primary drivers of penis differentiation. Hypospadias has been observed in several mammals, but most frequently reported in laboratory rodents and in humans (Chang et al., 2020; S. Wang & Zheng, 2025). In vivo studies in rats and mice show that in utero exposure to anti-androgenic chemicals can cause hypospadias in male offspring (see Table 3). Many human case studies report boys born with hypospadias and associated deficiency in steroid hormone synthesis, 5α-reductase activity, or AR activity (see table 4).
The biologically plausible domain of applicability may extend beyond the empirical domain because androgen-controlled development of male external genitalia is evolutionary conserved in most mammals and, to some extent, also in other vertebrate classes (Gredler et al., 2014). Hypospadias can in principle occur in all animals that form a genital tubercle and have been observed in many domestic animal species including dog (Sonne et al., 2008; Switonski et al., 2018), cat (Nowacka-Woszuk et al., 2014), cattle (Murakami, 2008), sheep (Smith et al., 2012), and horse (De Lorenzi et al., 2010) as well as in wildlife species such as polar bear (Stamper et al., 1999), giraffe (Meuffels et al., 2020), and Tamar Wallaby (Leihy et al., 2011). The observed hypospadias in these animals is not, per se, linked to anti-androgenic exposure, which has only been sparsely investigated in other species than mice, rats, and humans. One study in monkeys did show hypospadias upon oral exposure to finasteride (Prahalada et al., 1997), and bicalutamide exposure induced hypospadias in guinea pigs (S. Wang et al., 2018). A study in rabbits exposed to procymidone did not find hypospadias in males (Inawaka et al., 2010). Another study in hyenas did also not find hypospadias in males after exposure to the anti-androgen finasteride (Drea et al., 1998), but it should be noted that the hyenas have a remarkable sexual development where penile growth occur in both females and males before androgen synthesis is initiated (Cunha et al., 2014) (the studies in hyena and rabbit were identified in our evidence collection but were judged as ‘unreliable’ and therefore not included as empirical evidence).
Sex applicability
The AR is expressed in the fetal genital tubercle of both females and males (Amato & Yao, 2021; Baskin et al., 2020), but hypospadias is primarily a term used for a malformation of the penis (Baskin & Ebbers, 2006), limiting the applicability of this KER to males.
Life stage applicability
Differentiation of the penis occurs during fetal life in the masculinization programming window (GD 16-20 in rats, around GW 8-14 in humans), when androgen production is high (Welsh et al., 2008; C. Wolf et al., 2000a). In rats, exposure to anti-androgenic chemicals outside of, or in the late part of the masculinization programming window does not cause hypospadias or only to a low degree (Clark et al., 1993; van den Driesche et al., 2017; C. Wolf et al., 2000a), while exposure in the earlier (or full) window causes a higher frequency of hypospadias (depending on dose and chemical) (Table 3). In humans, hypospadias can be diagnosed at birth (X. Yu et al., 2019), while in rodents, some parts of penis development occur postnatally (Schlomer et al., 2013; Sinclair et al., 2017). In these species, hypospadias may be observed at birth but is optimally diagnosed and severity classified weeks later. Given that disruptions to androgen programming takes place in fetal life, even though the AO is best detected postnatally, the life stage applicability is defined as fetal life.

References:
Al-Sinani, A., Mula-Abed, W., Al-Kindi, M., Al-Kusaibi, G., Al-Azkawi, H., & Nahavandi, N. (2015). A Novel Mutation Causing 17-β-Hydroxysteroid Dehydrogenase Type 3 Deficiency in an Omani Child: First Case Report and Review of Literature. Oman Medical Journal, 30(2), 129–134. https://doi.org/10.5001/omj.2015.27
Amato, C. M., & Yao, H. H.-C. (2021). Developmental and sexual dimorphic atlas of the prenatal mouse external genitalia at the single-cell level. Proceedings of the National Academy of Sciences of the United States of America, 118(25). https://doi.org/10.1073/pnas.2103856118
Amato, C. M., Yao, H. H.-C., & Zhao, F. (2022). One Tool for Many Jobs: Divergent and Conserved Actions of Androgen Signaling in Male Internal Reproductive Tract and External Genitalia. Frontiers in Endocrinology, 13, 910964. https://doi.org/10.3389/fendo.2022.910964
Ammini, A., Sharma, D., Gupta, R., Mohapatra, I., Kucheria, K., Kriplani, A., Takkar, D., Mitra, D., & Vijayaraghavan, M. (1997). Familial male pseudohermaphroditism. Indian Journal of Pediatrics, 64(3), 419–423. https://doi.org/10.1007/BF02845218
Austin, P., Siow, Y., Fallat, M., Cain, M., Rink, R., & Casale, A. (2002). The relationship between müllerian inhibiting substance and androgens in boys with hypospadias. The Journal of Urology, 168(4), 1784–1788; discussion 1788. https://doi.org/10.1097/01.ju.0000023680.64155.5c
Baskin, L., Cao, M., Sinclair, A., Li, Y., Overland, M., Isaacson, D., & Cunha, G. R. (2020). Androgen and estrogen receptor expression in the developing human penis and clitoris. Differentiation; Research in Biological Diversity, 111, 41–59. https://doi.org/10.1016/j.diff.2019.08.005
Baskin, L., & Ebbers, M. (2006). Hypospadias: Anatomy, etiology, and technique. Journal of Pediatric Surgery, 41(3), 463–472. https://doi.org/10.1016/j.jpedsurg.2005.11.059
Cara, J., Jr Moshang, T., Bongiovanni, A., & Marx, B. (1985). Elevated 17-hydroxyprogesterone and testosterone in a newborn with 3-beta-hydroxysteroid dehydrogenase deficiency. The New England Journal of Medicine, 313(10), 618–621. https://doi.org/10.1056/NEJM198509053131007
Chamberlain, N. L., Driver, E. D., & Miesfeld, R. L. (1994). The length and location of CAG trinucleotide repeats in the androgen receptor N-terminal domain affect transactivation function. Nucleic Acids Research, 22(15), 3181–3186. https://doi.org/10.1093/nar/22.15.3181
Chang, J., Wang, S., & Zheng, Z. (2020). Etiology of Hypospadias: A Comparative Review of Genetic Factors and Developmental Processes Between Human and Animal Models. Research and Reports in Urology, Volume 12, 673–686. https://doi.org/10.2147/RRU.S276141
Chen, L., Huang, H., Zhang, H., Zhu, G., & Zhu, M. (2021). Three cases of 3β-hydroxysteroid dehydrogenase deficiency: Clinical analysis. Advances in Clinical and Experimental Medicine : Official Organ Wroclaw Medical University, 30(3), 289–299. https://doi.org/10.17219/acem/131220
Clark, R., Anderson, C., Prahalada, S., Robertson, R., Lochry, E., Leonard, Y., Stevens, J., & Hoberman, A. (1993). Critical developmental periods for effects on male rat genitalia induced by finasteride, a 5 alpha-reductase inhibitor. Toxicology and Applied Pharmacology, 119(1), 34–40. https://doi.org/10.1006/taap.1993.1041
Cohn, M. J. (2011). Development of the external genitalia: Conserved and divergent mechanisms of appendage patterning. Developmental Dynamics, 240(5), 1108–1115. https://doi.org/10.1002/dvdy.22631
Cunha, G. R., Risbridger, G., Wang, H., Place, N. J., Grumbach, M., Cunha, T. J., Weldele, M., Conley, A. J., Barcellos, D., Agarwal, S., Bhargava, A., Drea, C., Hammond, G. L., Siiteri, P., Coscia, E. M., McPhaul, M. J., Baskin, L. S., & Glickman, S. E. (2014). Development of the external genitalia: Perspectives from the spotted hyena (Crocuta crocuta). Differentiation, 87(1–2), 4–22. https://doi.org/10.1016/j.diff.2013.12.003
De Lorenzi, L., Genualdo, V., Iannuzzi, A., Di Meo, G. P., Perucatti, A., Mancuso, R., Russo, M., Di Berardino, D., Parma, P., & Iannuzzi, L. (2010). Cytogenetic and Genetic Studies in a Hypospadic Horse (Equus caballus, 2n = 64). Sexual Development, 4(6), 352–357. https://doi.org/10.1159/000319527
Dean, H., Shackleton, C., & Winter, J. (1984). Diagnosis and natural history of 17-hydroxylase deficiency in a newborn male. The Journal of Clinical Endocrinology and Metabolism, 59(3), 513–520. https://doi.org/10.1210/jcem-59-3-513
Donadille, B., Houang, M., Netchine, I., Siffroi, J., & Christin-Maitre, S. (2018). Human 3beta-hydroxysteroid dehydrogenase deficiency associated with normal spermatic numeration despite a severe enzyme deficit. Endocrine Connections, 7(3), 395–402. https://doi.org/10.1530/EC-17-0306
Drake, A., van den Driesche, S., Scott, H., Hutchison, G., Seckl, J., & Sharpe, R. (2009). Glucocorticoids amplify dibutyl phthalate-induced disruption of testosterone production and male reproductive development. Endocrinology, 150(11), 5055–5064. https://doi.org/10.1210/en.2009-0700
Draskau, M. K., Rosenmai, A. K., Bouftas, N., Johansson, H. K. L., Panagiotou, E. M., Holmer, M. L., Elmelund, E., Zilliacus, J., Beronius, A., Damdimopolou, P., van Duursen, M., & Svingen, T. (2024). AOP Report: An Upstream Network for Reduced Androgen Signaling Leading to Altered Gene Expression of Androgen Receptor-Responsive Genes in Target Tissues. Environmental Toxicology and Chemistry. https://doi.org/10.1002/etc.5972
Drea, C., Weldele, M., Forger, N., Coscia, E., Frank, L., Licht, P., & Glickman, S. (1998). Androgens and masculinization of genitalia in the spotted hyaena (Crocuta crocuta). 2. Effects of prenatal anti-androgens. Journal of Reproduction and Fertility, 113(1), 117–127. https://doi.org/10.1530/jrf.0.1130117
Earl Gray, L. J., Lambright, C., Evans, N., Ford, J., & Conley, M. (2024). Using targeted fetal rat testis genomic and endocrine alterations to predict the effects of a phthalate mixture on the male reproductive tract. Current Research in Toxicology, 7, 100180. https://doi.org/10.1016/j.crtox.2024.100180
Foster, P. M. D. (2006). Disruption of reproductive development in male rat offspring following in utero exposure to phthalate esters. International Journal of Andrology, 29(1), 140–147. https://doi.org/10.1111/j.1365-2605.2005.00563.x
Galli-Tsinopoulou, A., Serbis, A., KotanidouP, E., Litou, E., Dokousli, V., Mouzaki, K., Fanis, P., Neocleous, V., & Skordis, N. (2018). 46,XY Disorder of Sex Development due to 17-Beta Hydroxysteroid Dehydrogenase Type 3 Deficiency in an Infant of Greek Origin. Journal of Clinical Research in Pediatric Endocrinology, 10(1), 74–78. https://doi.org/10.4274/jcrpe.4829
Goto, K., Koizumi, K., Takaori, H., Fujii, Y., Furuyama, Y., Saika, O., Suzuki, H., Saito, K., & Suzuki, K. (2004). Effects of flutamide on sex maturation and behavior of offspring born to female rats treated during late pregnancy. The Journal of Toxicological Sciences, 29(5), 517–534. https://doi.org/10.2131/jts.29.517
Gredler, M. L., Larkins, C. E., Leal, F., Lewis, A. K., Herrera, A. M., Perriton, C. L., Sanger, T. J., & Cohn, M. J. (2014). Evolution of External Genitalia: Insights from Reptilian Development. Sexual Development, 8(5), 311–326. https://doi.org/10.1159/000365771
Greene, R. R., & Ivy, A. C. (1937). THE EXPERIMENTAL PRODUCTION OF INTERSEXUALITY IN THE FEMALE RAT WITH TESTOSTERONE. Science (New York, N.Y.), 86(2226), 200–201. https://doi.org/10.1126/science.86.2226.200-a
Hass, U., Boberg, J., Christiansen, S., Jacobsen, P., Vinggaard, A., Taxvig, C., Poulsen, M., Herrmann, S., Jensen, B., Petersen, A., Clemmensen, L., & Axelstad, M. (2012). Adverse effects on sexual development in rat offspring after low dose exposure to a mixture of endocrine disrupting pesticides. Reproductive Toxicology (Elmsford, N.Y.), 34(2), 261–274. https://doi.org/10.1016/j.reprotox.2012.05.090
Holmer, M. L., Zilliacus, J., Draskau, M. K., Hlisníková, H., Beronius, A., & Svingen, T. (2024). Methodology for developing data-rich Key Event Relationships for Adverse Outcome Pathways exemplified by linking decreased androgen receptor activity with decreased anogenital distance. Reproductive Toxicology, 128, 108662. https://doi.org/10.1016/j.reprotox.2024.108662
Imperato-McGinley, J., Peterson, R., Stoller, R., & Goodwin, W. (1979). Male pseudohermaphroditism secondary to 17 beta-hydroxysteroid dehydrogenase deficiency: Gender role change with puberty. The Journal of Clinical Endocrinology and Metabolism, 49(3), 391–395. https://doi.org/10.1210/jcem-49-3-391
Inawaka, K., Kishimoto, N., Higuchi, H., & Kawamura, S. (2010). Maternal exposure to procymidone has no effects on fetal external genitalia development in male rabbit fetuses in a modified developmental toxicity study. JOURNAL OF TOXICOLOGICAL SCIENCES, 35(3), 299–307. https://doi.org/10.2131/jts.35.299
Jiang, J., Ma, L., Yuan, L., Wang, X., & Zhang, W. (2007). Study on developmental abnormalities in hypospadiac male rats induced by maternal exposure to di-n-butyl phthalate (DBP). Toxicology, 232(3), 286–293. https://doi.org/10.1016/j.tox.2007.01.018
Jiang, J., Zhong, C., Zhu, Y., XuL, D., Wood, K., Sun, W., Li, E., Liu, Z., Zhao, W., Ruan, Y., & Xia, S. (2016). Prenatal exposure to di-n-butyl phthalate (DBP) differentially alters androgen cascade in undeformed versus hypospadiac male rat offspring. Reproductive Toxicology (Elmsford, N.Y.), 61, 75–81. https://doi.org/10.1016/j.reprotox.2016.02.016
Kang, H.-Y., Huang, K.-E., Chang, S. Y., Ma, W.-L., Lin, W.-J., & Chang, C. (2002). Differential Modulation of Androgen Receptor-mediated Transactivation by Smad3 and Tumor Suppressor Smad4. Journal of Biological Chemistry, 277(46), 43749–43756. https://doi.org/10.1074/jbc.M205603200
Kaufman, F., Costin, G., Goebelsmann, U., Stanczyk, F., & Zachmann, M. (1983). Male pseudohermaphroditism due to 17,20-desmolase deficiency. The Journal of Clinical Endocrinology and Metabolism, 57(1), 32–36. https://doi.org/10.1210/jcem-57-1-32
Kelce, W. R., Lambright, C. R., Gray, L. E., & Roberts, K. P. (1997). Vinclozolin andp,p′-DDE Alter Androgen-Dependent Gene Expression:In VivoConfirmation of an Androgen Receptor-Mediated Mechanism. Toxicology and Applied Pharmacology, 142(1), 192–200. https://doi.org/10.1006/taap.1996.7966
Kelce, W. R., Monosson, E., Gamcsik, M. P., Laws, S. C., & Gray, L. E. (1994). Environmental Hormone Disruptors: Evidence That Vinclozolin Developmental Toxicity Is Mediated by Antiandrogenic Metabolites. Toxicology and Applied Pharmacology, 126(2), 276–285. https://doi.org/10.1006/taap.1994.1117
Kita, D., Meyer, K., Venturelli, A., Adams, R., Machado, D., Morais, R., Swan, S., Gennings, C., & Martino-Andrade, A. (2016). Manipulation of pre and postnatal androgen environments and anogenital distance in rats. TOXICOLOGY, 368, 152–161. https://doi.org/10.1016/j.tox.2016.08.021
Kon, M., Suzuki, E., Dung, V., Hasegawa, Y., Mitsui, T., Muroyas, K., Ueoka, K., Igarashi, N., Nagasaki, K., Oto, Y., Hamajima, T., Yoshino, K., Igarashi, M., Kato-Fukui, Y., Nakabayashi, K., Hayashi, K., Hata, K., Matsubara, Y., Moriya, K., … Fukami, M. (2015). Molecular basis of non-syndromic hypospadias: Systematic mutation screening and genome-wide copy-number analysis of 62 patients. HUMAN REPRODUCTION, 30(3), 499–506. https://doi.org/10.1093/humrep/deu364
Leihy, M. W., Shaw, G., Wilson, J. D., & Renfree, M. B. (2011). Development of the Penile Urethra in the Tammar Wallaby. Sexual Development, 5(5), 241–249. https://doi.org/10.1159/000334053
Luna, S., Wegner, D., Gale, S., Yang, P., Hollander, A., St Dennis-Feezle, L., Nabhan, Z., Ory, D., Cole, F., & Wambach, J. (2021). Whole exome sequencing and functional characterization increase diagnostic yield in siblings with a 46, XY difference of sexual development (DSD). The Journal of Steroid Biochemistry and Molecular Biology, 212, 105908. https://doi.org/10.1016/j.jsbmb.2021.105908
Mattiske, D. M., & Pask, A. J. (2021). Endocrine disrupting chemicals in the pathogenesis of hypospadias; developmental and toxicological perspectives. Current Research in Toxicology, 2, 179–191. https://doi.org/10.1016/j.crtox.2021.03.004
McIntyre, B., Barlow, N., & Foster, P. (2001). Androgen-mediated development in male rat offspring exposed to flutamide in utero: Permanence and correlation of early postnatal changes in anogenital distance and nipple retention with malformations in androgen-dependent tissues. Toxicological Sciences : An Official Journal of the Society of Toxicology, 62(2), 236–249. https://doi.org/10.1093/toxsci/62.2.236
Mendonca, B., Bloise, W., Arnhold, I., Batista, M., Toledo, S., Drummond, M., Nicolau, W., & Mattar, E. (1987). Male pseudohermaphroditism due to nonsalt-losing 3 beta-hydroxysteroid dehydrogenase deficiency: Gender role change and absence of gynecomastia at puberty. Journal of Steroid Biochemistry, 28(6), 669–675. https://doi.org/10.1016/0022-4731(87)90396-7
Mendonca, B., Inacio, M., Arnhold, I., Costa, E., Bloise, W., Martin, R., Denes, F., Silva, F., Andersson, S., Lindqvist, A., & Wilson, J. (2000). Male pseudohermaphroditism due to 17 beta-hydroxysteroid dehydrogenase 3 deficiency. Diagnosis, psychological evaluation, and management. Medicine, 79(5), 299–309. https://doi.org/10.1097/00005792-200009000-00003
Meuffels, J., Luther-Binoir, I., Daffue, W., Deacon, F., & Mitchell, E. P. (2020). Testicular disorder of sexual development with cryptorchidism, penile hypoplasia and hypospadias in a giraffe (Giraffa camelopardalis giraffa). JOURNAL OF THE SOUTH AFRICAN VETERINARY ASSOCIATION, 91. https://doi.org/10.4102/jsava.v91i0.1971
Murakami, T. (2008). Anatomical Examination of Hypospadias in Cattle. Journal of the Japan Veterinary Medical Association, 61(12), 931–935. https://doi.org/10.12935/jvma1951.61.931
Murashima, A., Kishigami, S., Thomson, A., & Yamada, G. (2015). Androgens and mammalian male reproductive tract development. Biochimica et Biophysica Acta (BBA) - Gene Regulatory Mechanisms, 1849(2), 163–170. https://doi.org/10.1016/j.bbagrm.2014.05.020
Mylchreest, E., Cattley, R., & Foster, P. (1998). Male reproductive tract malformations in rats following gestational and lactational exposure to Di(n-butyl) phthalate: An antiandrogenic mechanism? Toxicological Sciences : An Official Journal of the Society of Toxicology, 43(1), 47–60. https://doi.org/10.1006/toxs.1998.2436
Mylchreest, E., Sar, M., Cattley, R., & Foster, P. (1999). Disruption of androgen-regulated male reproductive development by di(n-butyl) phthalate during late gestation in rats is different from flutamide. Toxicology and Applied Pharmacology, 156(2), 81–95. https://doi.org/10.1006/taap.1999.8643
Nassar, N., Abeywardana, P., Barker, A., & Bower, C. (2010). Parental occupational exposure to potential endocrine disrupting chemicals and risk of hypospadias in infants. Occupational and Environmental Medicine, 67(9), 585–589. https://doi.org/10.1136/oem.2009.048272
Neocleous, V., Sismani, C., Shammas, C., Efstathiou, E., Alexandrou, A., Ioannides, M., Argyrou, M., Patsalis, P., Phylactou, L., & Skordis, N. (2012). Duplication of exons 3-10 of the HSD17B3 gene: A novel type of genetic defect underlying 17 beta-HSD-3 deficiency. GENE, 499(2), 250–255. https://doi.org/10.1016/j.gene.2012.03.031
New, M. (1970). Male pseudohermaphroditism due to 17 alpha-hydroxylase deficiency. The Journal of Clinical Investigation, 49(10), 1930–1941. https://doi.org/10.1172/JCI106412
Nightingale, J., Chaudhary, K. S., Abel, P. D., Stubbs, A. P., Romanska, H. M., Mitchell, S. E., Stamp, G. W. H., & Lalani, E.-N. (2003). Ligand Activation of the Androgen Receptor Downregulates E-Cadherin-Mediated Cell Adhesion and Promotes Apoptosis of Prostatic Cancer Cells. Neoplasia, 5(4), 347–361. https://doi.org/10.1016/S1476-5586(03)80028-3
Nowacka-Woszuk, J., Szczerbal, I., Salamon, S., Kociucka, B., Jackowiak, H., Prozorowska, E., Slaska, B., Rozanska, D., Orzelski, M., Ochota, M., Dzimira, S., Lipiec, M., Nizanski, W., & Switonski, M. (2014). Testicular disorder of sex development in four cats with a male karyotype (38,XY; SRY-positive). Animal Reproduction Science, 151(1–2), 42–48. https://doi.org/10.1016/j.anireprosci.2014.10.001
Okuyama, A., Namiki, M., Koide, T., Itatani, H., Nishimoto, N., Mizutani, S., Sonoda, T., Aono, T., & Matsumoto, K. (1981). Pituitary and gonadal function in prepubertal and pubertal boys with hypospadias. Acta Endocrinologica, 98(3), 464–469. https://doi.org/10.1530/acta.0.0980464
Ostby, J., Kelce, W. R., Lambright, C., Wolf, C. J., Mann, P., & Gray, L. E. (1999). The fungicide procymidone alters sexual differentiation in the male rat by acting as an androgen-receptor antagonist in vivo and in vitro. Toxicology and Industrial Health, 15(1–2), 80–93. https://doi.org/10.1177/074823379901500108
Ostby J, Monosson E, Kelce WR, & Gray, L. J. (1999). Environmental antiandrogens: Low doses of the fungicide vinclozolin alter sexual differentiation of the male rat. Toxicology and Industrial Health, 15(1), 48–64. https://doi.org/10.1177/074823379901500106
Pang, S., Levine, L., Stoner, E., Opitz, J., Pollack, M., Dupont, B., & New, M. (1983). Nonsalt-losing congenital adrenal hyperplasia due to 3 beta-hydroxysteroid dehydrogenase deficiency with normal glomerulosa function. The Journal of Clinical Endocrinology and Metabolism, 56(4), 808–818. https://doi.org/10.1210/jcem-56-4-808
Parks, L. G., Ostby, J. S., Lambright, C. R., Abbott, B.D., Klinefelter, G. R., Barlow, N. J., & Gray LE Jr. (2000). The Plasticizer Diethylhexyl Phthalate Induces Malformations by Decreasing Fetal Testosterone Synthesis during Sexual Differentiation in the Male Rat. Toxicological Sciences, 58(2), 339–349. https://doi.org/10.1093/toxsci/58.2.339
Perrone, L., Criscuolo, T., Sinisi, A., Graziani, M., Manzo, T., Sicuranza, R., Bellastella, A., & Faggiano, M. (1985). Male pseudohermaphroditism due to 3 beta-hydroxysteroid dehydrogenase-isomerase deficiency associated with atrial septal defect. Acta Endocrinologica, 110(4), 532–539. https://doi.org/10.1530/acta.0.1100532
Prahalada, S., Tarantal, A., Harris, G., Ellsworth, K., Clarke, A., Skiles, G., MacKenzie, K., Kruk, L., Ablin, D., Cukierski, M., Peter, C., vanZwieten, M., & Hendrickx, A. (1997). Effects of finasteride, a type 2 5-alpha reductase inhibitor, on fetal development in the rhesus monkey (Macaca mulatta). Teratology, 55(2), 119–131. https://doi.org/10.1002/(SICI)1096-9926(199702)55:2%253C119::AID-TERA1%253E3.0.CO;2-Z
Rabbani, B., Mahdieh, N., Ashtiani, M. H., Setoodeh, A., & A Rabbani. (2012). In silico structural, functional and pathogenicity evaluation of a novel mutation: An overview of HSD3B2 gene mutations. Gene, 503(2), 215–221. https://doi.org/10.1016/j.gene.2012.04.080
Raboch, J., Pondelickova, J., & Starka, L. (1976). Plasma testosterone values in hypopspadiacs. Andrologia, 8(3), 255–258. https://doi.org/10.1111/j.1439-0272.1976.tb02144.x
Radpour R, Rezaee M, Tavasoly A, Solati S, & Saleki A. (2007). Association of long polyglycine tracts (GGN repeats) in exon 1 of the androgen receptor gene with cryptorchidism and penile hypospadias in Iranian patients. Journal of Andrology, 28(1), 164–169. https://doi.org/10.2164/jandrol.106.000927
Ratan, S., Aggarwal, S., Mishra, T., Saxena, A., Yadav, S., Pandey, R., Sharma, A., & Dhanwal, D. (2012). Children with isolated hypospadias have different hormonal profile compared to those with associated anomalies. Journal of Pediatric Endocrinology & Metabolism : JPEM, 25(1), 111–119. https://doi.org/10.1515/jpem.2011.421
Rittmaster, R. S., & Wood, A. J. J. (1994). Finasteride. New England Journal of Medicine, 330(2), 120–125. https://doi.org/10.1056/NEJM199401133300208
Schaufele, F., Carbonell, X., Guerbadot, M., Borngraeber, S., Chapman, M. S., Ma, A. A. K., Miner, J. N., & Diamond, M. I. (2005). The structural basis of androgen receptor activation: Intramolecular and intermolecular amino–carboxy interactions. Proceedings of the National Academy of Sciences, 102(28), 9802–9807. https://doi.org/10.1073/pnas.0408819102
Schlomer, B. J., Feretti, M., Rodriguez, E. J., Blaschko, S., Cunha, G., & Baskin, L. (2013). Sexual differentiation in the male and female mouse from days 0 to 21: A detailed and novel morphometric description. The Journal of Urology, 190(4 Suppl), 1610–1617. https://doi.org/10.1016/j.juro.2013.02.3198
Sharpe, R. M. (2020). Androgens and the masculinization programming window: Human-rodent differences. Biochemical Society Transactions, 48(4), 1725–1735. https://doi.org/10.1042/BST20200200
Sherbet, D., Tiosano, D., Kwist, K., Hochberg, Z., & RJ Auchus. (2003). CYP17 mutation E305G causes isolated 17,20-lyase deficiency by selectively altering substrate binding. The Journal of Biological Chemistry, 278(49), 48563–48569. https://doi.org/10.1074/jbc.M307586200
Simard, J., Luthy, I., Guay, J., Bélanger, A., & Labrie, F. (1986). Characteristics of interaction of the antiandrogen flutamide with the androgen receptor in various target tissues. Molecular and Cellular Endocrinology, 44(3), 261–270. https://doi.org/10.1016/0303-7207(86)90132-2
Sinclair, A., Cao, M., Pask, A., Baskin, L., & Cunha, G. (2017). Flutamide-induced hypospadias in rats: A critical assessment. Differentiation; Research in Biological Diversity, 94, 37–57. https://doi.org/10.1016/j.diff.2016.12.001
Smith, K., Brown, P., & Barr, F. (2012). A Survey of Congenital Reproductive Abnormalities in Rams in Abattoirs in South West England. Reproduction in Domestic Animals, 47(5), 740–745. https://doi.org/10.1111/j.1439-0531.2011.01952.x
Sonne, C., Dietz, R., Born, E. W., Leifsson, P. S., & Andersen, S. (2008). Is there a link between hypospadias and organochlorine exposure in East Greenland sledge dogs (Canis familiaris)? Ecotoxicology and Environmental Safety, 69(3), 391–395. https://doi.org/10.1016/j.ecoenv.2007.09.008
Stamper, M. A., Norton, T., Spodnick, G., Marti, J., & Loomis, M. (1999). Hypospadias in a polar bear (Ursus maritimus). Journal of Zoo and Wildlife Medicine: Official Publication of the American Association of Zoo Veterinarians, 30(1), 141–144.
Svensson, J., Eneroth, P., Gustafsson, J., Ritzén, M., & Stenberg, A. (1979). Reduction of androstenedione by skin in vitro and serum levels of gonadotrophins and androgens in men with hypospadias. The Journal of Endocrinology, 82(3), 395–401. https://doi.org/10.1677/joe.0.0820395
Switonski, M., Dzimira, S., Aleksiewicz, R., Szczerbal, I., Nowacka-Woszuk, J., Krzeminska, P., Deska, T., & Nizanski, W. (2018). Hypospadias Is Not Rare in Dogs: Five New Cases, a Retrospective Study, and a Review of the Literature. Sexual Development : Genetics, Molecular Biology, Evolution, Endocrinology, Embryology, and Pathology of Sex Determination and Differentiation, 12(5), 244–250. https://doi.org/10.1159/000490079
van den Driesche, S., Kilcoyne, K., Wagner, I., Rebourcet, D., Boyle, A., Mitchell, R., McKinnell, C., Macpherson, S., Donat, R., Shukla, C., Jorgensen, A., Meyts, E., Skakkebaek, N., & Sharpe, R. (2017). Experimentally induced testicular dysgenesis syndrome originates in the masculinization programming window. JCI Insight, 2(6), e91204. https://doi.org/10.1172/jci.insight.91204
van den Driesche, S., Shoker, S., Inglis, F., Palermo, C., Langsch, A., & Otter, R. (2020). Systematic comparison of the male reproductive tract in fetal and adult Wistar rats exposed to DBP and DINP in utero during the masculinisation programming window. Toxicology Letters, 335, 37–50. https://doi.org/10.1016/j.toxlet.2020.10.006
Wang, S., Shi, M., Zhu, D., Mathews, R., & Zheng, Z. (2018). External Genital Development, Urethra Formation, and Hypospadias Induction in Guinea Pig: A Double Zipper Model for Human Urethral Development. Urology, 113, 179–186. https://doi.org/10.1016/j.urology.2017.11.002
Wang, S., & Zheng, Z. (2025). Differences in Formation of Prepuce and Urethral Groove During Penile Development Between Guinea Pigs and Mice Are Controlled by Differential Expression of Shh, Fgf10 and Fgfr2. Cells, 14(5), 348. https://doi.org/10.3390/cells14050348
Welsh, M., Saunders, P., Fisken, M., Scott, H., Hutchison, G., Smith, L., & Sharpe, R. (2008). Identification in rats of a programming window for reproductive tract masculinization, disruption of which leads to hypospadias and cryptorchidism. The Journal of Clinical Investigation, 118(4), 1479–1490. https://doi.org/10.1172/JCI34241
Willingham, E., Agras, K., Souza, A. J. de, Konijeti, R., Yucel, S., Rickie, W., Cunha, G., & Baskin, L. (2006). Steroid receptors and mammalian penile development: An unexpected role for progesterone receptor? The Journal of Urology, 176(2), 728–733. https://doi.org/10.1016/j.juro.2006.03.078
Wolf, C., LeBlanc, G., Ostby, J., & Gray, L. J. (2000). Characterization of the period of sensitivity of fetal male sexual development to vinclozolin. Toxicological Sciences : An Official Journal of the Society of Toxicology, 55(1), 152–161. https://doi.org/10.1093/toxsci/55.1.152
Yadav, C., Bajpai, M., Kumar, V., Datta, S., Gupta, P., Ahmed, R., & Banerjee, B. (2011). Polymorphisms in the P450 c17 (17-hydroxylase/17, 20-Lyase) gene: Association with estradiol and testosterone concentration in hypospadias. Urology, 78(4), 902–907. https://doi.org/10.1016/j.urology.2011.04.021
Yu, X., Nassar, N., Mastroiacovo, P., Canfield, M., Groisman, B., Bermejo-Sánchez, E., Ritvanen, A., Kiuru-Kuhlefelt, S., Benavides, A., Sipek, A., Pierini, A., Bianchi, F., Källén, K., Gatt, M., Morgan, M., Tucker, D., Canessa, M. A., Gajardo, R., Mutchinick, O. M., … Agopian, A. J. (2019). Hypospadias Prevalence and Trends in International Birth Defect Surveillance Systems, 1980-2010. European Urology, 76(4), 482–490. https://doi.org/10.1016/j.eururo.2019.06.027
Yucel, S., Liu, W., Cordero, D., Donjacour, A., Cunha, G., & Baskin, L. (2004). Anatomical studies of the fibroblast growth factor-10 mutant, Sonic Hedge Hog mutant and androgen receptor mutant mouse genital tubercle. Advances in Experimental Medicine and Biology, 545, 123–148. https://doi.org/10.1007/978-1-4419-8995-6_8
Zheng, Z., Armfield, B., & Cohn, M. (2015). Timing of androgen receptor disruption and estrogen exposure underlies a spectrum of congenital penile anomalies. Proceedings of the National Academy of Sciences of the United States of America, 112(52), E7194-203. https://doi.org/10.1073/pnas.1515981112